RED1 (SGD:S000004253)
GO-CAM causal activity model. Organism: Saccharomyces cerevisiae S288C.

Annotated activities:
- RED1 has chromatin DNA binding [PMID 12526806]
- RED1 acts in synaptonemal complex assembly [PMID 9880561]
- RED1 acts in meiotic recombination checkpoint signaling [PMID 10848609]
- RED1 has structural molecule activity [PMID 11779793]
Other statements:
- RED1 (located in lateral element) [PMID 9060462]